Level of organisation: Organ
Upstream events: Oxidation of membrane lipids; Oxidation/denatuation of membrane proteins; Agonism, Androgen receptor
Downstream events: Increased, Invasion; prostatic intraepithelial neoplasia
Taxa (evidence): human (high)
Life stages: All life stages (high)
Sex: Mixed (high)

Name: Inflamatory events in light-exposed tissues
Key event 1599, AOP-Wiki

Part of:
- Adverse outcome pathway on photochemical toxicity initiated by light exposure (AOP 282, as adverse outcome)
- Androgen receptor activation leading to prostate cancer (AOP 495, as key event)

How it works:
Photoirritation is frequently characterized as exaggerated sunburn sometimes mediated by oxidative stress in the cell membrane, and hyperpigmentation and desquamation may occur as a residual effect of a phototoxic reaction. Theoretically, if a high concentration of a phototoxic drug accumulates in the skin and the appropriate wavelength of light is present, any individual will develop a phototoxic reaction. In particular, peroxidation of membrane lipid could be induced by some photosensitizers under photo-irradiation, and this photochemical reaction certainly correlates with damage produced in the cell membrane, leading to the skin photoirritation (Castell et al. , 1994, Onoue et al. , 2009).

How it is measured or detected:
Inflammatory events induced by photoreactive chemicals can be detected in vivo phototoxicity testing and photopatch test in clinical (Epstein, 1964, ICH, 2014, Onoue et al., 2009).

Taxonomic applicability:
Chemicals: This AO applies to a wide range of chemicals. Phototoxic chemicals are recognized to have following characteristics: (i) absorption of light within the range of natural sunlight (290-700 nm); (ii) generation of a reactive species following absorption of UV-visible light; (iii) distribution to light-exposed tissues (e.g., skin and eye) in ICH S10 guideline for photosafety assessment (ICH, 2014).
Sex: This AO applies to both males and females.
Life stages: The relevant life stages for this AO are all life stages after born.
Taxonomic: This AO mainly applies to human.

References:
Castell JV, Gomez-Lechon MJ, Grassa C, Martinez LA, Miranda MA, Tarrega P. Photodynamic lipid peroxidation by the photosensitizing nonsteroidal antiinflammatory drugs suprofen and tiaprofenic acid. Photochem Photobiol. 1994;59:35-9.
Epstein S. The Photopatch Test; Its Technique, Manifestations, and Significance. Ann Allergy. 1964;22:1-11.
ICH. ICH Guideline S10 Guidance on Photosafety Evaluation of Pharmaceuticals.: International Council on Harmonisation of Technical Requirements for Registration of Pharmaceuticals for Human Use; 2014.
Onoue S, Seto Y, Gandy G, Yamada S. Drug-induced phototoxicity; an early in vitro identification of phototoxic potential of new drug entities in drug discovery and development. Current drug safety. 2009;4:123-36.